Category: Subfertility, Male
Organism: Homo sapiens
Source: DisGeNet, disease

Members (46):
1. ACE, AHR, ALDH2, AR, AURKC, BAX, BCL2, CBL, CFTR, CST8, CYP17A1, CYP1A1, DNAAF4, DROSHA, ELOVL2, ENO1, ENO4, ESR1, FSHB, GNAT3, GNRH1, GPX4, HOXD11, KMT2D, LDHC, LHB, LHCGR, MDM2, MTHFR, MTR, MTRR, NANOS2, NOS3, NR5A1, NSUN7, OGG1, POLG, PON1, RAD23B, SELENOP, SOD2, STX2, TAS1R3, TDRD7, TP53, TSC22D3